A drug

Properties
- Formula: C5H9Cl2N3O2
- Exact mass: 213.0072
- Mol weight: 214.05

Efficacy
- Antineoplastic, Alkylating agent

Diseases
- Glioma
- Glioblastoma
- Medulloblastoma
- Astrocytoma
- Ependymoma
- Multiple myeloma
- Hodgkin's lymphoma
- Non-Hodgkin's lymphomas

Targets
- DNA

Class
- Antineoplastic
- DG01677  Alkylating agent
- DG01724  Nitrosourea

This drug is Carmustine (JAN/USP/INN).
KEGG drug D00254
Also called: Bicnu (TN); Gliadel (TN)

Classification
- Anatomical Therapeutic Chemical (ATC) classification > L ANTINEOPLASTIC AND IMMUNOMODULATING AGENTS > L01 ANTINEOPLASTIC AGENTS > L01A ALKYLATING AGENTS > L01AD Nitrosoureas > L01AD01 Carmustine
- USP drug classification > Antineoplastics > Alkylating Agents > Nitrosoureas > Carmustine
- Therapeutic category of drugs in Japan > 4  Agents affecting cellular function > 42  Antineoplastics > 421  Alkylating agents > 4219  Others
- Drug groups > Antineoplastic > DG01677  Alkylating agent > DG01724  Nitrosourea
- New drug approvals in Europe [br08329.html] > European public assessment reports (EPAR) authorised medicine
- New drug approvals in Japan [br08318.html] > Drugs with new active ingredients

Comment
- Same as: C06873
- Therapeutic category: 4219
- ATC code: L01AD01
- Product: D00254<JP/US>

Cross-references
- CAS: 154-93-8
- PubChem: 7847320
- LigandBox: D00254
- NIKKAJI: J2.968H
